MNXR145177: Homocysteine Methyltransferase

Reaction: L-homocysteine (MNXM123) + S-Methyl-L-methionine (MNXM726752) = 2 L-methionine (MNXM738804)
Not balanced or not checked.
EC numbers: 2.1.1.10 (homocysteine S-methyltransferase)

The same reaction in each source database:
- BiGG HCYSMT2 (Homocysteine Methyltransferase): H+ + 2 L-Methionine = L-Homocysteine + S-Methyl-L-methionine
